# 3-Hydroxy-OPC8-CoA <=> trans-2-Enoyl-OPC8-CoA + H2O
KEGG reaction R07889

Equation
3-Hydroxy-OPC8-CoA <=> trans-2-Enoyl-OPC8-CoA + H2O

Compounds
  H2O (C00001, H2O)
  trans-2-Enoyl-OPC8-CoA (C16328, C39H62N7O18P3S)
  3-Hydroxy-OPC8-CoA (C16329, C39H64N7O19P3S)

Substrate-product pairs
  trans-2-Enoyl-OPC8-CoA / 3-Hydroxy-OPC8-CoA (RC01095)

Pathways
  alpha-Linolenic acid metabolism (map00592)
  Metabolic pathways (map01100)
  Biosynthesis of secondary metabolites (map01110)

Modules
  Jasmonic acid biosynthesis (M00113)

Enzymes
  enoyl-CoA hydratase (EC 4.2.1.17)
  medium-chain-enoyl-CoA hydratase (EC 4.2.1.74)

Orthologs
  enoyl-CoA hydratase/3-hydroxyacyl-CoA dehydrogenase (MFP2, K10527): Arabidopsis MFP2, AIM1
